# 8-oxo-dGDP phosphatase NUDT18 (gene NUDT18, UniProt Q6ZVK8, HMDBP08779, locus 8p21.3); also called Nudix motif 18, 2-hydroxy-dADP phosphatase, 7,8-dihydro-8-oxoguanine phosphatase, MutT homolog 3, Nucleoside diphosphate-linked moiety X motif 18

Organism: Homo sapiens
EC: 3.6.1.58, 3.6.1.68, 3.6.1.76
Location: Cytoplasmic
General function: Involved in hydrolase activity
Specific function: Mediates the hydrolyzis of oxidized nucleoside diphosphate derivatives. Hydrolyzes 8-oxo-7,8-dihydroguanine (8-oxo-Gua)-containing deoxyribo- and ribonucleoside diphosphates to the monophosphates. Hydrolyzes 8-oxo-dGDP and 8-oxo-GDP with the same efficiencies. Hydrolyzes also 8-OH-dADP and 2-OH-dADP. Exhibited no or minimal hydrolyzis activity against 8-oxo-dGTP, 8-oxo-GTP, dGTP, GTP, dGDP and GDP. Probably removes oxidized guanine nucleotides from both the DNA and RNA precursor pools.
Domains: NUDIX (PF00293)

## Associated metabolites
Magnesium; Manganese; ADP; Guanosine diphosphate; CDP; dTDP; 8-oxo-dGDP; Water; 8-Oxo-dGMP; Phosphate

## Gene Ontology
Biological process: GDP catabolic process; dGDP catabolic process; dADP catabolic process
Function: hydrolase activity; catalytic activity
Molecular function: 8-hydroxy-dADP phosphatase activity; 8-oxo-dGDP phosphatase activity; 8-oxo-GDP phosphatase activity; magnesium ion binding

## References
PMID 14702039, PMID 15489334